Kinetic measurements of one enzymatic reaction
Elizabethkingia meningoseptica: N4-(beta-N-acetylglucosaminyl)-L-asparaginase (EC 3.5.1.26). Source: Site-directed mutagenesis of essential residues involved in the mechanism of bacterial glycosylasparaginase (PMID 9545303).
  forward direction; recombinant; pH 7.5, 37 °C; kcat 2.3 ± 0.5 s^-1, kcat/Km(Aspartic acid-beta-4-nitroanilide) 5300 M^-1 s^-1, concentration(Aspartic acid-beta-4-nitroanilide) 0 to 0.00215 M, Km(Aspartic acid-beta-4-nitroanilide) 0.00043 ± 4e-05 M
  forward direction

Reaction: H2O + Aspartic acid-beta-4-nitroanilide <-> L-Aspartate + 4-Nitroaniline (SABIO-RK)